Reaction catalysed:
- coenzyme B + coenzyme M + 2 oxidized [2Fe-2S]-[ferredoxin] = coenzyme M-coenzyme B heterodisulfide + 2 reduced [2Fe-2S]-[ferredoxin] + 2 H(+)
Rhea reactions: coenzyme B + coenzyme M + 2 oxidized [2Fe-2S]-[ferredoxin] = coenzyme M-coenzyme B heterodisulfide + 2 reduced [2Fe-2S]-[ferredoxin] + 2 H(+) (RHEA:55160)
Cofactors recorded on its proteins: [4Fe-4S] cluster (9), FAD (3), [2Fe-2S] cluster (1)
Pathways recorded on its proteins:
- Cofactor metabolism; coenzyme M-coenzyme B heterodisulfide reduction; coenzyme B and coenzyme M from coenzyme M-coenzyme B heterodisulfide (9)

Swiss-Prot proteins (9 in 2 organisms):
- Methanosarcina acetivorans (strain ATCC 35395 / DSM 2834 / JCM 12185 / C2A): hdrA1 (Q8TLB0), hdrA2 (Q8TM02), hdrB1 (Q8TLB2), hdrB2 (Q8TIB8), hdrC1 (Q8TLB1), hdrC2 (Q8TIB9)
- Methanosarcina mazei (strain ATCC BAA-159 / DSM 3647 / Goe1 / Go1 / JCM 11833 / OCM 88) (Methanosarcina frisia): hdrA (Q8Q0T0), hdrB (Q8PY83), hdrC (Q8PY84)

This is EC 1.8.7.3, ferredoxin:CoB-CoM heterodisulfide reductase.
Class: Oxidoreductases (EC 1.-.-.-) > Acting on a sulfur group of donors (EC 1.8.-.-) > With an iron-sulfur protein as acceptor (EC 1.8.7.-)
Comments:
- HdrABC is an enzyme complex that is found in most methanogens and catalyzes the reduction of the CoB-CoM heterodisulfide back to CoB and CoM.
- HdrA contains a FAD cofactor that acts as the entry point for electrons, which are transferred via HdrC to the HdrB catalytic subunit.
- One form of the enzyme from Methanosarcina acetivorans (HdrA2B2C2) can also catalyze EC 1.8.98.4. cf. EC 1.8.98.5, EC 1.8.98.6, and EC 1.8.98.1.
